MNXR123734: steroid 17alpha-monooxygenase

Reaction: a reduced flavin + progesterone + O2 = an oxidized flavin + 17alpha-hydroxyprogesterone + H2O
Not balanced or not checked.
Compounds:
- a reduced flavin (MNXM728238; chebi:62787), C12H11N4O2*, charge 0, SMILES [*]N1C2=CC(C)=C(C)C=C2NC2=C1NC(=O)NC2=O
- progesterone (MNXM730474; chebi:17026), C21H30O2, charge 0, SMILES CC(=O)[C@H]1CC[C@H]2[C@@H]3CCC4=CC(=O)CC[C@]4(C)[C@H]3CC[C@]12C
- O2 (MNXM735438; chebi:15379), O2, charge 0, SMILES O=O
- an oxidized flavin (MNXM729100; chebi:60531), C12H8N4O2*, charge -1, SMILES [*]N1C2=CC(C)=C(C)C=C2N=C2C(=O)[N-]C(=O)N=C21
- 17alpha-hydroxyprogesterone (MNXM730450; chebi:17252), C21H30O3, charge 0, SMILES CC(=O)[C@@]1(O)CC[C@H]2[C@@H]3CCC4=CC(=O)CC[C@]4(C)[C@H]3CC[C@@]21C
- H2O (WATER; mnx:WATER), H2O, charge 0, SMILES [H]O[H]
EC numbers: 1.14.14.19 (steroid 17alpha-monooxygenase)

The same reaction in each source database:
- MetaCyc RXN66-355: progesterone + dioxygen + a reduced [NADPH-hemoprotein reductase] => 17-alpha-hydroxyprogesterone + an oxidized [NADPH-hemoprotein reductase] + H2O
